Amiodarone (part 1 of 2)
Homo sapiens, Comparative Toxicogenomics Database, MeSH D000638

Amiodarone results in increased expression of mRNA:
- ABCA2, ABCC11, ABL1, ACACA, ACOT8, ACSF3, ACTR3B, ACVR1B, ACYP1, ADA2, ADGRD1, ADORA3, ADRA2A, AHNAK, ALAS1, ALB, ALG12, ALG2, ALK, ALKAL1, AMIGO1, ANXA4, ARC, ARHGAP15, ARHGAP35, ARHGAP4, ARHGAP45, ARHGAP9, ARHGEF10L, ARHGEF7, ARHGEF9, ARID5A, ARMC9, ARPC4, ASB7, ATF3, ATF6B, ATOH1, ATP11C, BAG1, BAIAP2L1, BBOX1, BCL2L11, BHLHE40, BMP2K, BOLA2, BOLL, BRCC3, BRPF1, BSG, C11orf16, CLMB, C21orf91, C3orf18, MISO1, C6orf141, CAMK2A, CAPN11, CAPN3, CARD9, CASKIN2, CASP9, CAV3, CCDC134, CCDC17, CCDC197, CCDC9, CCNT1, CCR9, CD320, CDC25A, CDC42SE1, CDH15, CDH26, CDK17, CEBPB, CELF6, CFAP184, CHAC1, CHGA, CHRNB3, CHST6, CIMAP3, CLCN5, CLCN6, CLTCL1, CLVS2, CMTM7, CMYA5, CNIH3, CNNM2, CNOT7, CNP, COL11A1, COL27A1, COL8A2, CORO2A, CPLX2, CRB3, CST6, CST7, CTC1, CTLA4, CYP26A1, CYP2D6, CYP2J2, CYP2R1, DAPK2, DBN1, DBNDD1, DCST2, DCTN1, DDIT3, DDIT4, DDX17, DDX31, DDX39A, DDX49, DEDD, DEPTOR, DHRS2, DHX57, DLG4, DLK2, DNAAF3, DNAH7, DNAJB12, DNAJB7, DNAJB9, DNASE1, DOCK5, DPM2, DRC7, DUSP1, DUSP10, DUT, EAF2, EED, EEPD1, EFCAB5, EFCC1, EGFL6, EGR1, EGR2, EHMT1, EIF2AK3, EIF5, ELMO3, ELP1, ENPP7 (PMID 19774075)
- EPC1, EPC2, ERI2, ERMN, ETV7, EXO1, FAM153A, FAM81A, FAM89A, FANCA, FARP2, FBXO16, FBXO32, FCRL1, FCRL2, FCRL3, FFAR3, FGD4, FGD5, FGFR1OP2, FIBCD1, FKBP10, FLCN, FOS, FOSB, FOXP3, FRAS1, FRMD3, FRMD5, FUNDC2, FUZ, FXYD1, G6PD, GADD45A, GADD45G, GAL3ST3, GALNT17, GBP2, GDF15, GDF5, GEM, GFOD1, GINS1, GJA5, GJD3, GK5, GKAP1, GNAS, GON4L, GPRC5C, GRM2, GSTO2, GSTZ1, GUCY1A2, GUCY1B1, H2AC17, H2AJ, H2BC6, H3C11, H3C12, H4C8, HCN1, HDX, HELB, HERPUD1, HEXIM1, HGFAC, HIRA, HLA-DPB1, HMGXB4, HNF4G, HOXB6, HOXC4, HRK, HUS1, ICAM1, IGFALS, IGSF8, IL10RA, IL1A, INKA2, IPPK, IRAK2, IRF1, ISX, ITIH2, JAKMIP3, JRKL, KCNE5, KCNJ2, KCNK12, KCNMA1, KCTD14, KIF16B, KIF17, KIFC1, KIR2DL5B, KITLG, KLF10, KLF15, KLF16, KLF4, KLHL28, KLK14, KRT17, L3MBTL1, LACRT, LCTL, LELP1, LHCGR, LIF, LIMS3, LIN7A, LINC00472, LINC01547, LRP5, LYZ, MACROD2, MAFG, MAGED4B, MASP1, MCAM, MCF2, MED11, MEF2C, MFHAS1, MGAT4A, MGST1, MICALL2, MID2, MITF, MMP23A, MORN5, MPI, MRPL10, MS4A14, MT1F, MT1G, MT1X, MXD1, MYEF2, MYH11, MYL4, MYLK2, MYO3A, N4BP3, NAA16, NANOS1, NBPF3, NEK8 (PMID 19774075)
- NF2, NFIC, NFKBIA, NFKBIZ, NIBAN1, C2CD4B, NME8, NOL6, NOS1AP, NPSR1, NPTXR, NR4A2, NT5M, NTRK3, OCM, OPHN1, OR14I1, OR2B2, OR2D2, OR4C16, OR4F5, OR52N2, OR6T1, OR9Q2, OSBP2, OXSM, PAX3, PCDH1, PCDH7, PCDH8, PCDHAC2, PCDHGC3, PCSK9, PDCD10, PDE6G, PDE7B, PDF, PDGFRL, PDLIM2, PDYN, PER1, PGK2, PHF20L1, PHF5A, PHKA1, PIGA, PIP5K1A, PLAA, PLAC8L1, PLEKHG4, PLS1, PODN, POLL, POTEH, PPM1B, PPP1R15A, PPP2R5C, PPP3R1, PRDM2, PRDM8, PRIM2, PRMT1, PROSER2, PROX1, PRR19, PSEN1, PSIP1, PSMD11, PTGR1, PTGS2, PTPN3, PTPRF, PTPRN, PYGO1, RAB39B, RAB9B, RAC3, RBBP8, RBKS, RBM33, RBPMS, RCC1L, RCN3, RDH8, RELB, REPIN1, RGS6, RHEBL1, RIN3, RNF146, RNF19A, RNF212, RNF6, RNF8, RPL36A, RUNDC3A, SARDH, SCAND2P, SCIMP, SEMA3D, SEMA4D, SEMA6B, SEMG1, SERPINA10, SERTAD3, SESN2, SH2D1A, SIPA1L3, SIRT4, SIX1, SLC13A4, SLC14A2, SLC25A18, SLC25A25, SLC25A26, SLC25A30, SLC30A1, SLC35A2, SLC38A11, SLC3A2, SLC5A3, SLCO4C1, SLCO5A1, SLFN5, SLITRK3, SLX4IP, SMG6, SMIM11, SMOX, SNRNP35, SNX18, SOCS6, SPAG1, SPATA17, SPATA2L, SPEF2, SPMIP4, SPOPL, SPR, SPTBN1, SQSTM1, SREK1IP1, SS18L1, STARD5, STK16, STUM, STX11, STXBP2, SULT1A3, SVIL (PMID 19774075)
- TAF5L, TAFAZZIN, TAPBPL, TAS2R10, TBC1D3, TBX4, TCAIM, TCF20, TCF7, TCL1B, TDO2, TEF, TERF1, TFAP2C, TFG, THRB, TIGD6, TIMM13, TIMM17A, TINAG, TKTL1, TMCC2, TMEM161B, TMEM31, TMEM68, TMLHE, TMPRSS9, TMUB2, TNFAIP3, TNNT1, TNRC6A, TOM1L1, TREX1, TRIB3, TRIM36, TRIM61, TRMT10B, TRNT1, TRPV2, TSGA10, TSLP, TSPYL2, TTBK2, TTLL3, TUSC3, UBE2D2, UBE2D3, UBXN10, UBXN11, ULK3, USF1, USP2, USP25, UTS2, VCAM1, VEGFA, VMAC, VPS11, VPS13B, VPS16, WNK1, WTAP, XBP1, XK, XPNPEP2, ZBED3, ZBTB49, ZC3HAV1, ZDHHC15, ZFP36, ZMYND10, ZNF101, ZNF121, ZNF197, ZNF205, ZNF225, ZNF311, ZNF420, ZNF497, ZNF554, ZNF584, ZNF592, ZNF624, ZNF683, ZNF703, ZNF704, ZNF710, ZNF771, ZNHIT2, ZSCAN20, ZXDA (PMID 19774075)
- ATF4, BBC3, CALR, CYP2C9, FTL, GCLM, GSTA2, MAFF, MT1E, MT1H, MT1M, MT2A, MTHFD2, NFE2L2, NRG1, SLC1A3, SLC7A11, TF (PMID 36586010)
- ASAH1, FABP1, HPN, INHBE, LSS, NUPR1, WIPI1 (PMID 15342952)
- CCL2, ID2, TBX3, TGOLN2, ZNF676 (PMID 23397585)
- ASNS, DEPP1, FNDC4, GDPD3 (PMID 17175557)
- AKR1C1, CES1, HNRNPA1 (PMID 21163907)
- FADS2, PPARG, SCD (PMID 21123845)
- ACLY, CD36 (PMID 32535746)
- AP1S1, ELOVL6 (PMID 29248575)
- BAX, CASP3 (PMID 12084619)
- CPT1A, FASN (PMID 39778647)
- DGAT1, SREBF1 (PMID 32651653)
- IGFBP1, PPARGC1A (PMID 27089845)
- IL1B, TNF (PMID 34434487)
- ACTA2 (PMID 31071512)
- AGT (PMID 17214612)
- HEXA (PMID 25881747)
- HMOX1 (PMID 18020914)
- HSPA5 (PMID 25295624)
- IL6 (PMID 11288978)
- SOD2 (PMID 23135547)

Amiodarone results in decreased expression of mRNA:
- ATF4, HIF1A, MTF1, PPARG, STAT1, STAT2, TP53, XBP1 (PMID 35641671)
- BCL2, CAT, GPX1, IL10, SOD1, SOD2 (PMID 34434487)
- ANGPTL3, CROT, EHHADH, FOXA1, MTTP (PMID 27089845)
- SLC26A4, SLC5A5, TG, TPO (PMID 18020914)
- ABCA1, APOB, CD36 (PMID 29248575)
- AP1S1, TAGLN (PMID 17175557)
- PRDX1, SLC2A1 (PMID 36586010)
- ITGB5 (PMID 23397585)
- LDLR (PMID 9712728)
- SLC2A3 (PMID 15342952)

Amiodarone results in increased expression of protein:
- BAX, CASP3, IL1B, IL6, TNF (PMID 34434487)
- ATF4, DDIT3, TNFRSF10B (PMID 21292685)
- ACTA2, VIM (PMID 31071512)
- AGT (PMID 17214612)
- ATG7 (PMID 23912912)
- CDH1 (PMID 26515726)
- GPT (PMID 25900201)
- HSPA5 (PMID 25295624)
- SOD2 (PMID 28526448)
- TSHB (PMID 1860199)

Amiodarone results in decreased activity of protein:
- CYP1A2, CYP2C9, CYP2D6 (PMID 16449812)
- CYP1A1, CYP1B1 (PMID 33814510)
- CYP2C8, CYP3A4 (PMID 15304522)
- ABCB1 (PMID 11231118)
- ABCB11 (PMID 20829430)
- CAT (PMID 34434487)
- DIO1 (PMID 16131326)
- KCNH2 (PMID 10208308)

Amiodarone affects the expression of mRNA:
- CPT1A, FADS2, FASN, LSS, PLA2G15 (PMID 29248575)
- AHR, NFE2L2, NFKB1 (PMID 35641671)
- SQSTM1 (PMID 36586010)

Amiodarone results in decreased expression of protein:
- ADRB1, ADRB2 (PMID 1653643)
- BCL2, IL10 (PMID 34434487)
- CDH2, SNAI1 (PMID 26515726)
- SQSTM1 (PMID 32651653)
- TG (PMID 25295624)

Amiodarone results in decreased phosphorylation of protein:
- EGFR, GSK3B, MAPK1, MAPK3 (PMID 26515726)
- AKT1, EIF4EBP1, RPS6KB1 (PMID 23912912)

Amiodarone results in increased phosphorylation of protein:
- MAPK1, MAPK3 (PMID 31071512)
- PRKAA1, PRKAA2 (PMID 23912912)
- EIF2A (PMID 21292685)
- EIF2S1 (PMID 25295624)
- ERN1 (PMID 32651653)

Amiodarone results in increased activity of protein:
- CASP3, CASP7 (PMID 23042730)
- GPT (PMID 24685772)

Amiodarone affects the cleavage of protein:
- CTSB, CTSD, CTSL (PMID 25881747)

Amiodarone binds to protein:
- THRA, THRB (PMID 11806713)

Amiodarone results in increased cleavage of protein:
- CASP3 (PMID 23912912)

Amiodarone results in increased secretion of protein:
- IL6 (PMID 11288978)

Amiodarone affects the activity of protein:
- KCNH2 (PMID 22020101)

Amiodarone results in increased lipidation of protein:
- MAP1LC3B (PMID 32651653)

Amiodarone affects the localization of protein:
- TFEB (PMID 25881747)

Amiodarone results in increased susceptibility to protein:
- TNFSF10 (PMID 21292685)

Amiodarone affects the expression of protein alternative form:
- VCAN (PMID 26515726)

Amiodarone results in increased splicing of mRNA:
- XBP1 (PMID 25295624)

Interactions in context:
- Amiodarone inhibits the reaction [ABCB1 protein results in increased secretion of Vinblastine] (PMID 12235267)
- Amiodarone inhibits the reaction [ABCB1 protein results in increased transport of Daunorubicin] (PMID 11231118)
- Amiodarone inhibits the reaction [ABCB1 protein results in increased transport of Digoxin] (PMID 11231118)
- Amiodarone inhibits the reaction [ABCB11 protein results in increased transport of Taurocholic Acid] (PMID 24014644)
- 2-(2-amino-3-methoxyphenyl)-4H-1-benzopyran-4-one inhibits the reaction [Amiodarone results in increased expression of ACTA2 mRNA] (PMID 31071512)
- 2-(2-amino-3-methoxyphenyl)-4H-1-benzopyran-4-one inhibits the reaction [Amiodarone results in increased expression of ACTA2 protein] (PMID 31071512)
- SB 203580 inhibits the reaction [Amiodarone results in increased expression of ACTA2 mRNA] (PMID 31071512)
- SB 203580 inhibits the reaction [Amiodarone results in increased expression of ACTA2 protein] (PMID 31071512)
- ADM2 protein inhibits the reaction [Amiodarone results in decreased activity of CAT protein] (PMID 34434487)
- ADM2 protein inhibits the reaction [Amiodarone results in decreased expression of and results in decreased phosphorylation of CTNNB1 protein] (PMID 34434487)
- ADM2 protein inhibits the reaction [Amiodarone results in decreased expression of BCL2 mRNA] (PMID 34434487)
- ADM2 protein inhibits the reaction [Amiodarone results in decreased expression of BCL2 protein] (PMID 34434487)
- ADM2 protein inhibits the reaction [Amiodarone results in decreased expression of CAT mRNA] (PMID 34434487)
- ADM2 protein inhibits the reaction [Amiodarone results in decreased expression of GPX1 mRNA] (PMID 34434487)
- ADM2 protein inhibits the reaction [Amiodarone results in decreased expression of IL10 mRNA] (PMID 34434487)
- ADM2 protein inhibits the reaction [Amiodarone results in decreased expression of IL10 protein] (PMID 34434487)
- ADM2 protein inhibits the reaction [Amiodarone results in decreased expression of SOD1 mRNA] (PMID 34434487)
- ADM2 protein inhibits the reaction [Amiodarone results in decreased expression of SOD2 mRNA] (PMID 34434487)
- ADM2 protein inhibits the reaction [Amiodarone results in increased expression of BAX mRNA] (PMID 34434487)
- ADM2 protein inhibits the reaction [Amiodarone results in increased expression of BAX protein] (PMID 34434487)
- ADM2 protein inhibits the reaction [Amiodarone results in increased expression of CASP3 mRNA] (PMID 34434487)
- ADM2 protein inhibits the reaction [Amiodarone results in increased expression of CASP3 protein] (PMID 34434487)
- ADM2 protein inhibits the reaction [Amiodarone results in increased expression of IL1B mRNA] (PMID 34434487)
- ADM2 protein inhibits the reaction [Amiodarone results in increased expression of IL1B protein] (PMID 34434487)
- ADM2 protein inhibits the reaction [Amiodarone results in increased expression of IL6 mRNA] (PMID 34434487)
- ADM2 protein inhibits the reaction [Amiodarone results in increased expression of IL6 protein] (PMID 34434487)
- ADM2 protein inhibits the reaction [Amiodarone results in increased expression of TNF mRNA] (PMID 34434487)
- ADM2 protein inhibits the reaction [Amiodarone results in increased expression of TNF protein] (PMID 34434487)
- CTNNB1 protein affects the reaction [ADM2 protein inhibits the reaction [Amiodarone results in decreased expression of BCL2 mRNA]] (PMID 34434487)
- CTNNB1 protein affects the reaction [ADM2 protein inhibits the reaction [Amiodarone results in decreased expression of BCL2 protein]] (PMID 34434487)
- CTNNB1 protein affects the reaction [ADM2 protein inhibits the reaction [Amiodarone results in decreased expression of IL10 mRNA]] (PMID 34434487)
- CTNNB1 protein affects the reaction [ADM2 protein inhibits the reaction [Amiodarone results in increased expression of BAX mRNA]] (PMID 34434487)
- CTNNB1 protein affects the reaction [ADM2 protein inhibits the reaction [Amiodarone results in increased expression of BAX protein]] (PMID 34434487)
- CTNNB1 protein affects the reaction [ADM2 protein inhibits the reaction [Amiodarone results in increased expression of CASP3 mRNA]] (PMID 34434487)
- CTNNB1 protein affects the reaction [ADM2 protein inhibits the reaction [Amiodarone results in increased expression of CASP3 protein]] (PMID 34434487)
- CTNNB1 protein affects the reaction [ADM2 protein inhibits the reaction [Amiodarone results in increased expression of IL1B protein]] (PMID 34434487)
- CTNNB1 protein affects the reaction [ADM2 protein inhibits the reaction [Amiodarone results in increased expression of IL6 protein]] (PMID 34434487)
- CTNNB1 protein affects the reaction [ADM2 protein inhibits the reaction [Amiodarone results in increased expression of TNF protein]] (PMID 34434487)
- IWR-1 compound inhibits the reaction [ADM2 protein inhibits the reaction [Amiodarone results in decreased activity of CAT protein]] (PMID 34434487)
- IWR-1 compound inhibits the reaction [ADM2 protein inhibits the reaction [Amiodarone results in decreased expression of and results in decreased phosphorylation of CTNNB1 protein]] (PMID 34434487)
- IWR-1 compound inhibits the reaction [ADM2 protein inhibits the reaction [Amiodarone results in decreased expression of BCL2 mRNA]] (PMID 34434487)
- IWR-1 compound inhibits the reaction [ADM2 protein inhibits the reaction [Amiodarone results in decreased expression of CAT mRNA]] (PMID 34434487)
- IWR-1 compound inhibits the reaction [ADM2 protein inhibits the reaction [Amiodarone results in decreased expression of GPX1 mRNA]] (PMID 34434487)
- IWR-1 compound inhibits the reaction [ADM2 protein inhibits the reaction [Amiodarone results in decreased expression of IL10 mRNA]] (PMID 34434487)
- IWR-1 compound inhibits the reaction [ADM2 protein inhibits the reaction [Amiodarone results in decreased expression of SOD1 mRNA]] (PMID 34434487)
- IWR-1 compound inhibits the reaction [ADM2 protein inhibits the reaction [Amiodarone results in decreased expression of SOD2 mRNA]] (PMID 34434487)
- IWR-1 compound inhibits the reaction [ADM2 protein inhibits the reaction [Amiodarone results in increased expression of BAX mRNA]] (PMID 34434487)
- IWR-1 compound inhibits the reaction [ADM2 protein inhibits the reaction [Amiodarone results in increased expression of BAX protein]] (PMID 34434487)
- IWR-1 compound inhibits the reaction [ADM2 protein inhibits the reaction [Amiodarone results in increased expression of CASP3 mRNA]] (PMID 34434487)
- IWR-1 compound inhibits the reaction [ADM2 protein inhibits the reaction [Amiodarone results in increased expression of IL1B mRNA]] (PMID 34434487)
- IWR-1 compound inhibits the reaction [ADM2 protein inhibits the reaction [Amiodarone results in increased expression of IL6 mRNA]] (PMID 34434487)
- IWR-1 compound inhibits the reaction [ADM2 protein inhibits the reaction [Amiodarone results in increased expression of TNF mRNA]] (PMID 34434487)
- Dactinomycin inhibits the reaction [Amiodarone results in increased expression of AGT mRNA] (PMID 17214612)
- [FOS protein co-treated with JUN protein] promotes the reaction [Amiodarone results in increased expression of AGT mRNA] (PMID 17214612)
- ATG5 protein affects the susceptibility to Amiodarone (PMID 32651653)
- ATG7 protein affects the reaction [Amiodarone results in increased cleavage of CASP3 protein] (PMID 23912912)
- ATG7 protein affects the susceptibility to Amiodarone (PMID 23912912, 32651653)
- [3-methyladenine co-treated with Amiodarone] results in decreased expression of BCL2 protein (PMID 23912912)
- [TNFSF10 co-treated with Amiodarone] results in increased cleavage of BID protein (PMID 21292685)
- 3-methyladenine promotes the reaction [Amiodarone results in increased cleavage of CASP3 protein] (PMID 23912912)
- alpha-Tocopherol promotes the reaction [Amiodarone results in increased activity of CASP3 protein] (PMID 23042730)
- alpha-Tocopherol promotes the reaction [TNF protein promotes the reaction [Amiodarone results in increased activity of CASP3 protein]] (PMID 23042730)
- Amiodarone results in increased activity of and results in increased cleavage of CASP3 protein (PMID 32651653)
- Chloroquine promotes the reaction [Amiodarone results in increased cleavage of CASP3 protein] (PMID 32651653)
- TNF protein promotes the reaction [Amiodarone results in increased activity of CASP3 protein] (PMID 23042730)
- [TNFSF10 co-treated with Amiodarone] results in increased cleavage of CASP3 protein (PMID 21292685)
- alpha-Tocopherol promotes the reaction [Amiodarone results in increased activity of CASP7 protein] (PMID 23042730)
- alpha-Tocopherol promotes the reaction [TNF protein promotes the reaction [Amiodarone results in increased activity of CASP7 protein]] (PMID 23042730)
- TNF protein promotes the reaction [Amiodarone results in increased activity of CASP7 protein] (PMID 23042730)
- [TNFSF10 co-treated with Amiodarone] results in increased cleavage of CASP8 protein (PMID 21292685)
- [TNFSF10 co-treated with Amiodarone] results in increased cleavage of CASP9 protein (PMID 21292685)
- Amiodarone inhibits the reaction [CRP protein results in increased expression of CCL2 protein] (PMID 19225199)
- [Amiodarone co-treated with CYP3A4 protein] results in increased expression of CD86 protein (PMID 22785256)
- Amiodarone inhibits the reaction [CRP protein results in increased expression of TNF protein] (PMID 19225199)
- Amiodarone results in decreased expression of and results in decreased phosphorylation of CTNNB1 protein (PMID 34434487)
- [Amiodarone co-treated with CYP3A4 protein] results in increased expression of CXCL8 mRNA (PMID 22785256)
- [Amiodarone co-treated with CYP3A4 protein] results in increased secretion of CXCL8 protein (PMID 22785256)
- Ketoconazole inhibits the reaction [[Amiodarone co-treated with CYP3A4 protein] results in increased expression of CXCL8 mRNA] (PMID 22785256)
- CYP1A1 protein results in increased susceptibility to Amiodarone (PMID 26477383)
- [Amiodarone results in decreased activity of CYP1A2 protein] which results in decreased metabolism of Phenacetin (PMID 26599973)
- CYP1A2 protein results in decreased susceptibility to Amiodarone (PMID 26477383)
- CYP1B1 protein results in decreased susceptibility to Amiodarone (PMID 26477383)
- CYP2A6 protein results in decreased susceptibility to Amiodarone (PMID 26477383)
- CYP2B6 protein results in decreased susceptibility to Amiodarone (PMID 26477383)
- CYP2C18 protein results in decreased susceptibility to Amiodarone (PMID 26477383)
- CYP2C19 protein results in decreased susceptibility to Amiodarone (PMID 26477383)
- CYP2C8 protein results in decreased susceptibility to Amiodarone (PMID 26477383)
- CYP2C8 protein results in increased metabolism of Amiodarone (PMID 15716363)
- Torsemide inhibits the reaction [Amiodarone results in decreased activity of CYP2C8 protein] (PMID 15304522)
- Amiodarone inhibits the reaction [CYP2C9 protein affects the metabolism of Diclofenac] (PMID 16081671)
- Amiodarone promotes the reaction [CYP2C9 protein affects the metabolism of Naproxen] (PMID 16081671)
- Amiodarone promotes the reaction [CYP2C9 protein results in increased metabolism of Coumarins] (PMID 14557374)
- [Amiodarone results in decreased activity of CYP2C9 protein] which results in decreased chemical synthesis of 16-O-demethylaconitine (PMID 21277363)
- [Amiodarone results in decreased activity of CYP2C9 protein] which results in decreased chemical synthesis of Aconitine metabolite (PMID 21277363)
- CYP2C9 protein results in decreased susceptibility to Amiodarone (PMID 26477383)
- CYP2D6 gene polymorphism affects the reaction [Amiodarone results in increased abundance of Metoprolol] (PMID 15541258)
- CYP2E1 protein results in decreased susceptibility to Amiodarone (PMID 26477383)
- [Amiodarone co-treated with Benzoic Acid co-treated with cyproconazole co-treated with flusilazole co-treated with enilconazole co-treated with prochloraz co-treated with propiconazole co-treated with tebuconazole] results in increased expression of CYP3A4 protein (PMID 34273450)
- [Amiodarone co-treated with CYP3A4 protein] results in increased expression of ICAM1 protein (PMID 22785256)
- [Amiodarone co-treated with CYP3A4 protein] results in increased expression of TNF mRNA (PMID 22785256)
- [Amiodarone co-treated with CYP3A4 protein] results in increased secretion of TNF protein (PMID 22785256)
- Amiodarone inhibits the reaction [CYP3A4 protein results in increased hydroxylation of Midazolam] (PMID 22652334)
- Amiodarone inhibits the reaction [CYP3A4 protein results in increased hydroxylation of Testosterone] (PMID 22652334)
- Amiodarone inhibits the reaction [CYP3A4 protein results in increased oxidation of 7-benzyloxy-4-trifluoromethylcoumarin] (PMID 19299527)
- CYP3A4 protein results in decreased ethylation of Amiodarone (PMID 7905403)
- CYP3A4 protein results in increased degradation of Amiodarone (PMID 32305697)
- CYP3A4 protein results in increased metabolism of Amiodarone (PMID 15869686, 16449812, 22785256)
- [CYP3A4 protein results in increased metabolism of Amiodarone] which results in increased abundance of mono-N-desethylamiodarone (PMID 27485346)
- CYP3A4 protein results in increased susceptibility to Amiodarone (PMID 21540358, 26477383)
- Ketoconazole inhibits the reaction [[Amiodarone co-treated with CYP3A4 protein] results in increased expression of TNF mRNA] (PMID 22785256)
- Metronidazole inhibits the reaction [CYP3A4 protein results in increased metabolism of Amiodarone] (PMID 15869686)
- CYP3A5 protein results in decreased susceptibility to Amiodarone (PMID 26477383)
- CYP3A7 protein results in decreased susceptibility to Amiodarone (PMID 26477383)
- 4-phenylbutyric acid inhibits the reaction [Amiodarone results in increased expression of DDIT3 mRNA] (PMID 25295624)
- 4-phenylbutyric acid inhibits the reaction [Amiodarone results in increased expression of DDIT3 protein] (PMID 25295624)
- [Amiodarone results in increased expression of DDIT3 mRNA] which results in increased expression of TNFRSF10B mRNA (PMID 21292685)
- [Amiodarone results in increased expression of DDIT3 protein] which results in increased expression of TNFRSF10B protein (PMID 21292685)
- DDIT3 mutant form inhibits the reaction [Amiodarone results in increased expression of TNFRSF10B] (PMID 21292685)
- Egtazic Acid inhibits the reaction [Amiodarone results in increased expression of DDIT3] (PMID 21292685)
- Amiodarone inhibits the reaction [EGF protein results in increased phosphorylation of EGFR protein] (PMID 26515726)
- RTKI cpd promotes the reaction [Amiodarone inhibits the reaction [EGF protein results in increased phosphorylation of EGFR protein]] (PMID 26515726)
- 4-phenylbutyric acid inhibits the reaction [Amiodarone results in increased phosphorylation of EIF2S1 protein] (PMID 25295624)
- Amiodarone promotes the reaction [EIF4E protein binds to EIF4EBP1 protein] (PMID 19771169)
- Amiodarone inhibits the reaction [MTOR protein results in increased phosphorylation of EIF4EBP1 protein] (PMID 19771169)
- Amiodarone inhibits the reaction [F2 protein results in increased expression of and results in increased activity of F3 protein] (PMID 18974383)
- Amiodarone inhibits the reaction [TNF protein results in increased expression of and results in increased activity of F3 protein] (PMID 18974383)
- Amiodarone inhibits the reaction [TNF protein results in increased expression of F3 mRNA] (PMID 23305835)
- Amiodarone inhibits the reaction [TNF protein results in increased expression of F3 protein] (PMID 23305835)
- [2-chloro-5-nitrobenzanilide results in decreased activity of PPARG protein] inhibits the reaction [Amiodarone results in increased expression of FADS2 mRNA] (PMID 21123845)
- FADS2 protein affects the reaction [Amiodarone results in increased uptake of 1-acyl-2-(12-((7-nitrobenz-2-oxa-1,3-diazol-4-yl)amino)dodecanoyl)phosphatidylcholine] (PMID 21123845)
- Amiodarone results in increased activity of and results in increased secretion of HEXA protein (PMID 25881747)
- Amiodarone results in increased activity of and results in increased secretion of HEXB protein (PMID 25881747)
- 4-phenylbutyric acid inhibits the reaction [Amiodarone results in increased expression of HSPA5 mRNA] (PMID 25295624)
- ursodoxicoltaurine inhibits the reaction [Amiodarone results in increased expression of HSPA5 mRNA] (PMID 25295624)
- ursodoxicoltaurine inhibits the reaction [Amiodarone results in increased expression of HSPA5 protein] (PMID 25295624)
- Amiodarone inhibits the reaction [[Ionomycin co-treated with Tetradecanoylphorbol Acetate] results in increased expression of IFNG protein] (PMID 25073960)
- [IL6 protein co-treated with IL1A protein co-treated with TNF protein co-treated with lipopolysaccharide, Escherichia coli O111 B4] results in increased susceptibility to Amiodarone (PMID 19362101)
- Amiodarone inhibits the reaction [[Ionomycin co-treated with Tetradecanoylphorbol Acetate] results in increased expression of IL2 protein] (PMID 25073960)
- Amiodarone inhibits the reaction [[Ionomycin co-treated with Tetradecanoylphorbol Acetate] results in increased expression of IL4 protein] (PMID 25073960)
- Prednisolone inhibits the reaction [Amiodarone results in increased secretion of IL6 protein] (PMID 11288978)
- Amiodarone inhibits the reaction [[Ionomycin co-treated with Tetradecanoylphorbol Acetate] results in increased activity of JUN protein] (PMID 25073960)
- Amiodarone binds to and results in decreased activity of KCNH2 protein (PMID 15272206)
- Amiodarone inhibits the reaction [KCNH2 protein results in increased transport of Thallium] (PMID 19583963, 21158687)
- Amiodarone promotes the reaction [naringenin results in decreased activity of KCNH2 protein] (PMID 18057881)
- naringenin promotes the reaction [Amiodarone results in decreased activity of KCNH2 protein] (PMID 18057881)
- Potassium inhibits the reaction [Amiodarone results in decreased activity of KCNH2 protein] (PMID 15618689)
- Amiodarone promotes the reaction [Triiodothyronine results in increased expression of LDLR mRNA] (PMID 9712728)
- Amiodarone results in increased expression of and results in increased lipidation of MAP1LC3B protein (PMID 25881747)
- Amiodarone results in increased lipidation of and results in increased localization of MAP1LC3B protein (PMID 37661063)
- Amiodarone inhibits the reaction [[Ionomycin co-treated with Tetradecanoylphorbol Acetate] results in increased phosphorylation of MAPK8 protein] (PMID 25073960)
- Amiodarone inhibits the reaction [[Ionomycin co-treated with Tetradecanoylphorbol Acetate] results in increased degradation of NFKBIA protein] (PMID 25073960)
